Pathway figure: Kinase-Inhibitors in Iodine-Refractory Differentiated Thyroid Cancer—Focus on Occurrence, Mechanisms, and Management of Treatment-Related Hypertension
Paper: Kinase-Inhibitors in Iodine-Refractory Differentiated Thyroid Cancer—Focus on Occurrence, Mechanisms, and Management of Treatment-Related Hypertension. Anne Christine Kaae, et al. Int J Mol Sci. 2021 Nov;22(22):12217. PMC8623313, F1
Possible Homo sapiens genes, matched automatically to the figure's text: RET, MTOR, ECT

Caption: Targets of sorafenib, lenvatinib and cabozantinib. The intracellular signaling pathway MAPK and the PI3K/AKT/mTOR pathway are involved in the development of TC. VEGFR (vascular endothelial growth factor receptor), PDGFR (platelet-derived growth factor receptor), FGFR (fibroblast growth factor receptor), RET (rearranged during transfection), c-KIT (stem cell factor receptor), RAS (rat sarcoma protein), MET (Hepatocyte growth factor receptor), RAF (rapidly accelerated fibrosarcoma kinase), MEK (mitogen-activated protein kinase kinase), MAPK (mitogen-activated protein kinase), PI3K (phosphoinositide 3-kinase), AKT (protein kinase B), mTOR (mammalian target of rapamycin) [,,]. Adapted from [,,]. The figure was drawn using Biorender.com (accessed on 21 October 2021).
